putrescine biosynthesis IV

Organism: Arabidopsis thaliana
Source: AraCyc 15.0

Steps:
1. H+ + L-arginine => CO2 + agmatine (EC 4.1.1.19; ARGDECARBOX-RXN)
   enzyme: arginine decarboxylase, encoded by AT2G16500.1; evidence: author statement
   enzyme: arginine decarboxylase, encoded by AT4G34710.1; evidence: experimental, PMID 10481069
2. H2O + L-arginine => urea + L-ornithine (EC 3.5.3.1; ARGINASE-RXN)
   enzyme: arginase, encoded by ARGAH2 (AT4G08900.1); evidence: experimental, PMID 7770544, 7770520. Note: The cDNA encoding arginase (EC 3.5.3.1) has been identified in Arabidopsis thaliana. Its molecular function of catalyzing the hydrolysis of L-arginine to form urea and L-ornithine has bee confirmed by functional complementation of an arginase-deficient yeast mutant. It has been suggested that the enzyme is involved in the mobilization of storage protein nitrogen [PMID 7770544]. The relationship of this urea cycle enzyme with the urea degradation has been demonstrated by the inhibition of urease which resulted in the accumulation of urea due to the metabolic activity of arginase [PMID 7770520].
   enzyme: arginase, encoded by ARGAH1 (AT4G08870.1); evidence: experimental, PMID 18425591
   enzyme: arginase, encoded by ARGAH2 (AT4G08900.1); evidence: experimental, PMID 7770544
3. H+ + L-ornithine => CO2 + putrescine (EC 4.1.1.17; ORNDECARBOX-RXN)
   no enzyme is linked to this step in the database
4. H2O + agmatine => urea + putrescine (EC 3.5.3.11; AGMATIN-RXN)
   no enzyme is linked to this step in the database
   follows step 1

Genes (4): ADC1, ADC2, ARGAH1, ARGAH2

Identifier: PWY-6305
Synonyms: putrescine biosynthesis in plants; ODC and ADC putrescine biosynthesis
Pathway class: Putrescine Biosynthesis
Linked pathways: putrescine -> spermidine biosynthesis I
Evidence: experimental
References: PMID 16531054

Summary:
This pathway produces the polyamine putrescine. This metabolite like other polyamines is cationic and may be involved in interactions with proteins, DNA and RNA molecules. It particpates in the developmental and physiological functions as well as in aiding regulatory processes. In plants polyamines are also known to be stress molecules [PMID 16531054]. The biosynthesis of putrescine in plants occurs via either the ornithine decarboxylase or arginine decarboxylase route, sometimes by both, unlike putrescine biosynthesis in microbes, where either one of these routes are exclusively followed. The pathway depicted here is one where the two routes are connected in plants. In tobacco, putrescine is a precursor of nicotine which is a powerful anti-herbivore toxin. Nicotine is induced by wounding or by elicitation by methyljasmonate treatment. The enzymes of this pathway are recruited during stress and characterized by high transcript accumulation during the stress periods [PMID 15322128].

Polyamines also accumulate in plant organs as conjugates of hydrocinnamate, formed by an amide bond. The polyamines are stored in organs in any one predominant form of the conjugated putrescine [PMID 8660289].
